Ceramide phosphate

SwissLipids class SLM:000399705.
Abbreviation: CerP
Parent class: Ceramides and derivatives; Phosphosphingolipids
Formula: C4H6NO6PR2
SMILES: O[C@H]([*])[C@H](COP([O-])([O-])=O)NC([*])=O
ChEBI: CHEBI:84404
Subclasses: Ceramide phosphate (d18:1(4E))
Lipid structures in the class: 132